LCK (Homo sapiens): relations recorded in Comparative Toxicogenomics Database
Pathway Commons computed the links between genes from records about chemicals. Many just mean that two genes share a chemical or a treatment in the cited papers.

LCK changes the state of CD28 [PMID 7568038, 8662792, 8673699, 14647476]; FYN [PMID 17709503]; STAT3 [PMID 7528668, 7544001, 7568001, 7719937, 7719938, 9153303 and 23 more].
LCK controls expression of IL6 [PMID 17078813]; PTGS2 [PMID 12493747].
LCK has its expression controlled by BMP4 [PMID 34480604]; EGF [PMID 34480604]; FGF1 [PMID 34480604]; FGF2 [PMID 34480604]; FGF9 [PMID 34480604]; HGF [PMID 34480604]; INHBA [PMID 34480604]; NOG [PMID 27188386]; WNT3A [PMID 34480604].
LCK has its state changed by CAT [PMID 14572611]; CXCL8.
LCK is affected by (R,R,R)-alpha-tocopherol [PMID 14572611]; 17beta-estradiol [PMID 17404688, 19484750, 23373633, 34719554]; 17beta-hydroxy-5alpha-androstan-3-one [PMID 29581250]; 2,3,7,8-tetrachlorodibenzodioxine [PMID 11007951, 17942748, 27913140, 29860352, 33387578]; 4-hydroxynon-2-enal [PMID 12419474]; CGP 52608 [PMID 28238834]; CH-223191 [PMID 29860352]; CHIR 99021 [PMID 34480604]; Dasatinib [PMID 18550857]; L-ascorbic acid [PMID 14572611, 34480604]; L-ascorbic acid 2-phosphate [PMID 34480604]; Nicotine [PMID 17709503]; PP2 [PMID 14572611]; SB 203580 [PMID 10998351]; SU6656 [PMID 12534346]; XAV939 [PMID 34480604]; acetylsalicylic acid [PMID 15928584]; afimoxifene [PMID 23373633]; all-trans-retinoic acid [PMID 15498508]; alsterpaullone [PMID 12534346]; aristolochic acid A [PMID 33212167]; arotinoid acid [PMID 34480604]; benzo[a]pyrene [PMID 27901495]; biochanin A [PMID 22387535]; caffeine [PMID 35688186].
LCK is affected by chromium(6+) [PMID 12902192]; cortisol [PMID 34480604]; crizotinib [PMID 21812414]; crocidolite asbestos [PMID 17331233]; cycloheximide [PMID 11007951]; diuron [PMID 35967413]; dorsomorphin [PMID 27188386]; entinostat [PMID 26272509, 27188386]; enzalutamide [PMID 29581250]; fulvestrant [PMID 31601247]; glutathione [PMID 14572611]; hydroxychloroquine [PMID 28863153]; imatinib methanesulfonate [PMID 15100154]; indirubin-3'-monoxime [PMID 12534346]; isotretinoin [PMID 20436886]; kenpaullone [PMID 12534346]; methotrexate [PMID 28863153]; methylmercury chloride [PMID 28001369]; nickel atom [PMID 25583101]; oxybenzone [PMID 36581016]; phorbol 13-acetate 12-myristate [PMID 8662792]; ponatinib [PMID 19878872]; potassium dichromate [PMID 14572611]; progesterone [PMID 17404688]; propanal [PMID 26079696].
LCK is affected by protein kinase inhibitor [PMID 28003376]; pyrazoles [PMID 12534346]; pyrimidines [PMID 12534346]; rigosertib [PMID 25472472]; sodium arsenite [PMID 29301061]; sorafenib [PMID 21293487]; sulfasalazine [PMID 28863153]; tamibarotene [PMID 15498508]; teriflunomide [PMID 9973483]; trichostatin A [PMID 24935251]; tris(2-butoxyethyl) phosphate [PMID 29024780]; valproic acid [PMID 24383497, 25979313, 28001369, 29154799].
LCK is in a complex with RORA.